Slc25a2 (MGI:MGI:2137907)
GO-CAM causal activity model. Organism: Mus musculus.

Other statements:
- Slc25a2 (located in mitochondrion) [PMID 18614015]